# 1-(3,4-Dihydroxyphenyl)-1-decene-3,5-dione <=> 1-(3,4-Dihydroxyphenyl)-5-hydroxy-3-decanone
KEGG reaction R08799

[Equation]
1-(3,4-Dihydroxyphenyl)-1-decene-3,5-dione <=> 1-(3,4-Dihydroxyphenyl)-5-hydroxy-3-decanone

[Compounds]
* 1-(3,4-Dihydroxyphenyl)-1-decene-3,5-dione (C17745, C16H20O4)
* 1-(3,4-Dihydroxyphenyl)-5-hydroxy-3-decanone (C17748, C16H24O4)

[Substrate-product pairs]
* 1-(3,4-Dihydroxyphenyl)-1-decene-3,5-dione / 1-(3,4-Dihydroxyphenyl)-5-hydroxy-3-decanone (RC02358)

[Pathways]
* Stilbenoid, diarylheptanoid and gingerol biosynthesis (map00945)

[Comment]
* several steps reaction
* reductase(s)
* incomplete reaction (unidentified donors)
